Organism: Homo sapiens

Steps in order:

Step 1: Activated FGFR1 binds SHC1
Inputs: SHC1 p46,p52 [cytosol] + Activated FGFR1 [plasma membrane]
Outputs: Activated FGFR1:SHC1 [plasma membrane]
Although a role for SHC1 in FGF signalling has been implicated in many studies, it is not clear that SHC1 interacts directly with the receptor.
Where:
  SHC1 p46,p52 = any of SHC1-3, SHC1-2
  Activated FGFR1 = any of Activated FGFR1b homodimer, Activated FGFR1c homodimer, Activated FGFR1c bound to FGF23:Klotho
  Activated FGFR1b homodimer = complex of HS, p-8Y-FGFR1b dimer, 2 FGFR1b-binding FGFs
  HS = heparan sulfate
  p-8Y-FGFR1b dimer = complex of 2 p-8Y-FGFR1b
  p-8Y-FGFR1b: with O4'-phospho-L-tyrosine at 463, O4'-phospho-L-tyrosine at 583, O4'-phospho-L-tyrosine at 585, O4'-phospho-L-tyrosine at 653, O4'-phospho-L-tyrosine at 654, O4'-phospho-L-tyrosine at 730, O4'-phospho-L-tyrosine at 766, O4'-phospho-L-tyrosine at 776
  FGFR1b-binding FGFs = any of FGF1, FGF2(143-288), FGF3, FGF10, FGF22
  Activated FGFR1c homodimer = complex of 2 FGFR1c-binding FGFs, HS, 2 p-8Y-FGFR1c
  FGFR1c-binding FGFs = any of FGF1, FGF2(143-288), FGF4, FGF5-1, FGF6, FGF8-1, FGF9, FGF17-1, FGF20, GalNAc-T178-FGF23(25-251)
  GalNAc-T178-FGF23(25-251): with O-(N-acetylamino)galactosyl-L-threonine at 178
  p-8Y-FGFR1c: with O4'-phospho-L-tyrosine at 463, O4'-phospho-L-tyrosine at 583, O4'-phospho-L-tyrosine at 585, O4'-phospho-L-tyrosine at 653, O4'-phospho-L-tyrosine at 654, O4'-phospho-L-tyrosine at 730, O4'-phospho-L-tyrosine at 766, O4'-phospho-L-tyrosine at 776
  Activated FGFR1c bound to FGF23:Klotho = complex of 2 Klotho bound to FGF23, HS, 2 p-8Y-FGFR1c
  Klotho bound to FGF23 = complex of FGF23(25-251), Klotho homodimer
  Klotho homodimer = complex of 2 Klotho
  Klotho = any of Membrane-bound Klotho homodimer, Secreted Klotho homodimer
  Membrane-bound Klotho homodimer = complex of 2 KL-1
  Secreted Klotho homodimer = complex of 2 KL-2
  Activated FGFR1:SHC1 = complex of SHC1 p46,p52, Activated FGFR1
References, PMID: 18840094, 9045692, 9480847, 7559490
Follows, from another pathway: Autocatalytic phosphorylation of FGFR1b; Autocatalytic phosphorylation of FGFR1c; Autocatalytic phosphorylation of Klotho-bound FGFR1c
Next: step 2

Step 2: Activated FGFR1 phosphorylates SHC1
Inputs: 3 ATP [cytosol] + Activated FGFR1:SHC1 [plasma membrane]
Outputs: 3 ADP [cytosol] + Activated FGFR1:p-SHC1 [plasma membrane]
Enzyme or catalyst: Activated FGFR1:SHC1 [plasma membrane], protein tyrosine kinase activity (EC 2.7.10.2)
The p46 and p53 isoforms of SHC1 have been shown to be phosphorylated upon FGF stimulation. Three consensus RTK phosphoryation sites are present in SHC1, although phosphorylation of these specific tyrosine residues has not been explicitly demonstrated in response to FGF stimulation. In contrast, the p66 isoform of SHC1 does not appear to undergo FGF-dependent phosphorylation.
Where:
  Activated FGFR1:p-SHC1 = complex of p-SHC1 p46,p52, Activated FGFR1
  p-SHC1 p46,p52 = any of p-Y194,Y195,Y272-SHC1-3, p-Y239,Y240,Y317-SHC1-2
  p-Y194,Y195,Y272-SHC1-3: with O4'-phospho-L-tyrosine at 194, O4'-phospho-L-tyrosine at 195, O4'-phospho-L-tyrosine at 272
  p-Y239,Y240,Y317-SHC1-2: with O4'-phospho-L-tyrosine at 239, O4'-phospho-L-tyrosine at 240, O4'-phospho-L-tyrosine at 317
References, PMID: 18840094, 9045692, 7559490, 8264585
Next: step 3

Step 3: Activated FGFR1:p-SHC1 binds GRB2:SOS1
Inputs: GRB2-1:SOS1 [cytosol] + Activated FGFR1:p-SHC1 [plasma membrane]
Outputs: Activated FGFR1:p-SHC1:GRB2:SOS1 [plasma membrane]
Phosphorylated SHC1 links FGFR to Grb2 (Klint et al. 1995) leading to the formation of a signaling complex including Shc, Grb2 and Sos. Transformation of NIH 3T3 cells with v-Src produced a strong constitutive association of FGFR1 with Shc, Grb2 and Sos (Curto et al. 1998) suggesting Src involvement. Recruitment of Grb2-Sos links FGFR to the Ras pathway.
Where:
  GRB2-1:SOS1 = complex of GRB2-1, SOS1
  Activated FGFR1:p-SHC1:GRB2:SOS1 = complex of GRB2-1:SOS1, Activated FGFR1:p-SHC1
References, PMID: 9045692, 9480847, 7559490
Next: step 4
Leads on, in another pathway, to: RAS GEFs promote RAS nucleotide exchange

Step 4: Activated FGFR1:p-SHC1:GRB2:SOS1 activates RAS nucleotide exchange
Inputs: p21 RAS:GDP [plasma membrane] + GTP [cytosol]
Outputs: GDP [cytosol] + p21 RAS:GTP [plasma membrane]
Enzyme or catalyst: Activated FGFR1:p-SHC1:GRB2:SOS1 [plasma membrane], guanyl-nucleotide exchange factor activity
SOS, recruited by GRB2:p-FRS2 to activated FGFR, activates RAS nucleotide exchange from the inactive GDP-bound to the active GTP-bound state.
Where:
  p21 RAS:GDP = complex of GDP, mature p21 RAS
  mature p21 RAS = any of S-Farn-Me-PalmS KRAS4A, S-Farn-Me PalmS NRAS, S-Farn-Me-2xPalmS HRAS, S-Farn-Me KRAS4B
  S-Farn-Me-PalmS KRAS4A: with S-farnesyl-L-cysteine methyl ester at 186, S-palmitoyl-L-cysteine at 180
  S-Farn-Me PalmS NRAS: with S-farnesyl-L-cysteine methyl ester at 186, S-palmitoyl-L-cysteine at 181
  S-Farn-Me-2xPalmS HRAS: with S-farnesyl-L-cysteine methyl ester at 186, S-palmitoyl-L-cysteine at 181, S-palmitoyl-L-cysteine at 184
  S-Farn-Me KRAS4B: with S-farnesyl-L-cysteine methyl ester at 185
  p21 RAS:GTP = complex of GTP, mature p21 RAS
References, PMID: 8493579

Participating genes (21): FGF1, FGF10, FGF17, FGF2, FGF20, FGF22, FGF23, FGF3, FGF4, FGF5, FGF6, FGF8, FGF9, FGFR1, GRB2, HRAS, KL, KRAS, NRAS, SHC1, SOS1

These steps make up the pathway: SHC-mediated cascade:FGFR1
Reactome R-HSA-5654688

Parent pathway: Downstream signaling of activated FGFR1

The exact role of SHC1 in FGFR signaling remains unclear. Numerous studies have shown that the p46 and p52 isoforms of SHC1 are phosphorylated in response to FGF stimulation, but direct interaction with the receptor has not been demonstrated. Co-precipitation of p46 and p52 with the FGFR2 IIIc receptor has been reported, but this interaction is thought to be indirect, possibly mediated by SRC. Consistent with this, co-precipitation of SHC1 and FGFR1 IIIc is seen in mammalian cells expressing v-SRC. The p66 isoform of SHC1 has also been co-precipitated with FGFR3, but this occurs independently of receptor stimulation, and the p66 isoform not been shown to undergo FGF-dependent phosphorylation. SHC1 has been shown to associate with GRB2 and SOS1 in response to FGF stimulation, suggesting that the recruitment of SHC1 may contribute to activation of the MAPK cascade downstream of FGFR.
References, PMID: 18840094, 15863030, 9045692, 9480847, 7559490, 8264585